Relations of Homo sapiens SLC12A3 in PathBank, through Pathway Commons
The pairs below are inferred automatically from reactions and complexes. Any citations are for those, not for the pair itself.

SLC12A3 catalyses a step that follows the step catalysed by ATP1B4 [PMID 8528245, 8670281, 8812482, 8833915, 9159180, 10456317 and 1 more]; SLC28A1; SLC28A2; SLC28A3; SLC29A1; SLC4A4 [PMID 8528245, 8812482, 9235899, 9651366, 10347222, 10362779 and 7 more].
SLC12A3 catalyses a step that precedes the step catalysed by SLC28A2; SLC28A3; SLC29A1; SLC4A4 [PMID 8528245, 8812482, 9235899, 9651366, 10347222, 10362779 and 9 more].